Relations between molecules in a Homo sapiens pathway from NCI Pathway Interaction Database.
Pathway Commons derived these pairs by rule from the database's reactions. Any PMIDs belong to those reactions, and may not test the pair.

- ATM changes the state of BARD1 [PMID 10550055, 10866324, 10910365, 11114888, 16391231, 16651405]; BRCA1 [PMID 10373534, 10550055, 10608806, 10866324, 10910365, 11114888 and 43 more]; MRE11 [PMID 10608806, 16391231, 17525332, 18077418, 19709933, 20363803 and 9 more]; NBN [PMID 10608806, 10766245, 10802669, 10839544, 10839545, 12433983 and 69 more]; RAD50 [PMID 15302935, 16391231, 17525332, 17570479, 18077418, 18669648 and 14 more]; RBBP8 [PMID 10910365, 16391231, 22231403, 23468639, 24837676].
- ATR changes the state of BARD1 [PMID 15159397]; FANCA [PMID 9398857, 9742112, 9789045, 10373536, 11050007, 11063725 and 15 more]; FANCC, FANCE, FANCF, FANCL [PMID 9398857, 9742112, 9789045, 10373536, 11050007, 11063725 and 11 more]; FANCD2 [PMID 11239453, 12086603, 12612651, 14988723, 15302935, 15314022 and 16 more]; FANCG [PMID 9398857, 9742112, 9789045, 10373536, 11050007, 11063725 and 12 more]; TP53 [PMID 1406679, 8327466, 9363941, 9733514, 9733515, 9744860 and 394 more].
- BARD1 changes the state of FANCA, FANCC, FANCD2, FANCE, FANCF, FANCG, FANCL [PMID 11239454, 12354784].
- BRCA1 changes the state of FANCA, FANCC, FANCE, FANCF, FANCG, FANCL [PMID 11239454, 12354784]; FANCD2 [PMID 11239454, 12354784, 17304220].
- CCNE1 changes the state of BRCA1 [PMID 15665273].
- CDK2 changes the state of BRCA1 [PMID 10373534, 10550055, 12427729, 15665273, 18452278, 19683496 and 18 more].
- ATM controls phosphorylation of FANCD2 [PMID 12086603, 12447395, 12612651, 14988723, 15302935, 16943440 and 8 more]; RBBP8 [PMID 10910365, 24837676].
- ATR controls phosphorylation of BRCA1 [PMID 10550055, 10866324, 11114888, 11278964, 11313470, 12183412 and 32 more]; FANCD2 [PMID 11239453, 12086603, 12612651, 14988723, 15302935, 15314022 and 12 more]; TP53 [PMID 1406679, 8327466, 9363941, 9733514, 9733515, 9744860 and 393 more].
- CCNE1 controls phosphorylation of BARD1 [PMID 15665273].
- CDK2 controls phosphorylation of BARD1 [PMID 15665273, 15855157, 18669648, 20068231, 21712546, 21857030 and 9 more].
- Each of BARD1, BRCA1 controls transport of FANCA, FANCC, FANCD2, FANCE, FANCF, FANCG, FANCL [PMID 11239454, 12354784].
- Found in complexes with one another: BARD1, BRCA1, MRE11, NBN, RAD50, RBBP8 [PMID 8756642, 9590181, 9651580, 9705271, 10196224, 10346816 and 40 more].
- Found in complexes with one another: BARD1, PRKDC, TP53, XRCC5, XRCC6 [PMID 1465419, 8422676, 8486698, 9442054, 10783163, 10984620 and 19 more].
- Found in complexes with one another: BACH1, BARD1, BRCA1, TOPBP1 [PMID 16391231, 17525340].
- Found in complexes with one another: BARD1, BRCA1, PCNA, RAD51 [PMID 9008167, 12442171, 12485996, 14636569, 14681455, 16707425 and 2 more].
- Found in complexes with one another: BARD1, BRCA1, CSTF1 [PMID 10477523].
- Found in complexes with one another: BARD1, BRCA1, UBE2D3 [PMID 12732733].
- Found in complexes with one another: BARD1, BRCA1, UBE2L3 [PMID 12732733].
- Found in complexes with one another: BARD1, EWSR1.
- Found in complexes with one another: BRCA1, TP53.
- Found in complexes with one another: FANCA, FANCC, FANCD2, FANCE, FANCF, FANCG, FANCL [PMID 12093742, 12724401, 12973351, 14681455, 15082718, 15502827 and 8 more].
- Found in complexes with one another: CCNE1, CDK2 [PMID 8560263, 14681455, 15838514, 17409098].

Genes (29): ATM, ATR, BACH1, BARD1, BRCA1, CCNE1, CDK2, CSTF1, EWSR1, FANCA, FANCC, FANCD2, FANCE, FANCF, FANCG, FANCL, MRE11, NBN, PCNA, PRKDC, RAD50, RAD51, RBBP8, TOPBP1, TP53, UBE2D3, UBE2L3, XRCC5, XRCC6

Pathway: BARD1 signaling events